ModelSEED model template for mycobacteria. Each reaction is followed by the functional roles that bring it into a model.

O2 + Abomacetin <=> H2O + Erythromycin E (rxn03808; gapfilling)
S-Adenosyl-homocysteine + H+ + Abomacetin <=> S-Adenosyl-L-methionine + Erythromycin C (rxn03809; conditional)
Erythromycin C + dTDP-L-megosamine <=> H+ + dTDP + Megalomicin A (rxn04367; gapfilling)
H+ + dTDP + 3-O-Mycarosylerythronolide B <=> dTDP-beta-L-mycarose + Erythronolide B (rxn03819; conditional)
dTDP-beta-L-mycarose + Demethyllactenocin <=> H+ + dTDP + Demethylmacrocin (rxn14324; gapfilling)
S-Adenosyl-L-methionine + Demethylmacrocin <=> S-Adenosyl-homocysteine + H+ + Macrocin (rxn02052; conditional)
S-Adenosyl-L-methionine + Macrocin <=> S-Adenosyl-homocysteine + H+ + Tylosin (rxn02051; conditional)
3-O-Mycarosylerythronolide B + dTDP-alpha-D-desosamine <=> H+ + dTDP + Erythromycin D (rxn03820; conditional)
dTDP-L-olivose + Oleandolide <=> H+ + dTDP + L-Olivosyl-oleandolide (rxn04316; gapfilling)
S-Adenosyl-L-methionine + L-Olivosyl-oleandolide <=> S-Adenosyl-homocysteine + H+ + L-Oleandrosyl-oleandolide (rxn04317; conditional)
dTDP-D-desosamine + L-Oleandrosyl-oleandolide <=> H+ + dTDP + Romicil (rxn04318; gapfilling)
dTDP-D-mycaminose + Tylactone <=> H+ + dTDP + 5-O-beta-D-Mycaminosyltylactone (rxn04311; conditional)
3 NADPH + 3 O2 + 3 H+ + 5-O-beta-D-Mycaminosyltylactone => 4 H2O + 3 NADP + 5-O-beta-D-Mycaminosyltylonolide (rxn15616; gapfilling)
dTDP-6-deoxy-D-allose + 5-O-beta-D-Mycaminosyltylonolide <=> H+ + dTDP + Demethyllactenocin (rxn04312; conditional)
dTDP-L-mycarose + Demethyllactenocin <=> H+ + dTDP + Demethylmacrocin (rxn04313; conditional)
S-Adenosyl-homocysteine + H+ + Erythromycin B <=> S-Adenosyl-L-methionine + Erythromycin D (rxn03821; conditional)
7 NADPH + 15 H+ + 2 Malonyl-CoA + 5 Methylmalonyl-CoA + Ethylmalonyl-CoA <=> 3 H2O + 7 NADP + 8 CoA + 8 CO2 + Tylactone (rxn15614; gapfilling)
7 NADPH + 15 H+ + 2 Malonyl-CoA + 5 L-methylmalonyl-CoA + Ethylmalonyl-CoA <=> 3 H2O + 7 NADP + 8 CoA + 8 CO2 + Tylactone (rxn15615; gapfilling)
6 NADPH + 13 H+ + Malonyl-CoA + 6 L-methylmalonyl-CoA <=> H2O + 6 NADP + 7 CoA + 7 CO2 + 8,8a-Deoxyoleandolide (rxn15617; gapfilling)
5 NADPH + 11 H+ + Malonyl-CoA + 5 Methylmalonyl-CoA <=> 2 H2O + 5 NADP + 6 CoA + 6 CO2 + 10-Deoxymethynolide (rxn15618; gapfilling)
dTDP-D-desosamine + 10-Deoxymethynolide <=> H+ + dTDP + YC-17 (rxn04321; conditional)
NADPH + O2 + H+ + YC-17 <=> H2O + NADP + Neomethymycin (rxn04323; conditional)
5 NADPH + 11 H+ + Malonyl-CoA + 5 L-methylmalonyl-CoA <=> 2 H2O + 5 NADP + 6 CoA + 6 CO2 + 10-Deoxymethynolide (rxn15619; gapfilling)
5 NADPH + 12 H+ + Malonyl-CoA + 6 Methylmalonyl-CoA <=> 2 H2O + 5 NADP + 7 CoA + 7 CO2 + Narbonolide (rxn15620; gapfilling)
dTDP-D-desosamine + Narbonolide <=> H+ + dTDP + Narbomycin (rxn04322; conditional)
NADPH + O2 + H+ + Narbomycin <=> H2O + NADP + Pikromycin (rxn04325; conditional)
5 NADPH + 12 H+ + Malonyl-CoA + 6 L-methylmalonyl-CoA <=> 2 H2O + 5 NADP + 7 CoA + 7 CO2 + Narbonolide (rxn15621; gapfilling)
NADPH + O2 + H+ + 6-Deoxyerythronolide B <=> H2O + NADP + Erythronolide B (rxn23248; gapfilling)
NADPH + O2 + H+ + YC-17 <=> H2O + NADP + Methymycin (rxn04324; conditional)

Name of this pathway: Biosynthesis of 12-, 14- and 16-membered macrolides